Functions of nsp1
SARS-CoV-2 nsp1: Bioinformatics, Potential Structural and Functional Features, and Implications for Drug/Vaccine Designs. Yuan-Qin Min, et al. Front Microbiol. 2020;11:587317. PMC7550470, F5

Potential functions of nsp1. The reported functions of SARS-CoV nsp1 (SCoV-nsp1) include inhibition of host protein synthesis by binding to 40S ribosomal subunit, inhibition of antiviral IFN responses, activation of CnA/NFAT signaling by interacting with immunophilins (IPN), induction of chemokines, disruption of NUP93 localization, and induction of cell cycle arrest in G0/G1 phase (summarized in the yellow textboxes). Notably, some of these functions are shared by the nsp1 of other representative CoVs (indicated in blue), despite the low sequence identifies of the nsp1 proteins. In addition, the cellular CnA/NFAT pathway also seems to be generally involved in CoV replication, as inhibition of the pathway could block the replication of not only SARS-CoV (β-CoV), but also the CoVs from other genera. Given the high sequence identity and the possible structural similarity, SARS-CoV-2 nsp1 (SCoV2-nsp1) likely has the activities similar to those of SCoV-nsp1, which merit systematic investigations in the future for better understanding of the viral infection and pathogenesis and development of drugs or vaccines. See also the descriptions in the text.

Automatic matches of the figure's words to Homo sapiens gene names (unchecked): NFKB1, NFKB2, REL, RELA, RELB, NFATC1, NFATC2, NFATC3, NFATC4, NFAT5, NUP93, IFNA1, SH2D3A, ATP6AP1
